MNXR145395: L amino acid ligase Ser Ala

Reaction: L-alanine (MNXM1105732) + ATP (MNXM3) + L-serine (MNXM737787) = ADP (MNXM40333) + Ser Ala (MNXM732558) + phosphate (MNXM9)
Not balanced or not checked.

The same reaction in each source database:
- BiGG LAAL6 (L amino acid ligase Ser Ala): ADP C10H12N5O10P2 + H+ + Phosphate + Ser Ala C6H12N2O4 = L-Alanine + ATP C10H12N5O13P3 + L-Serine
